Fatty acid biosynthesis in Streptococcus thermophilus (strain ATCC BAA-250 / LMG 18311)

Class: Lipid metabolism

Member: Beta-ketoacyl-[acyl-carrier-protein] synthase III, gene fabH (stu0382), UniProt Q5M5S1, EC 2.3.1.180
  malonyl-[ACP] + acetyl-CoA + H(+) = 3-oxobutanoyl-[ACP] + CO2 + CoA [RHEA:12080]
  Location: Cytoplasm
  Function: Catalyzes the condensation reaction of fatty acid synthesis by the addition to an acyl acceptor of two carbons from malonyl-ACP. Catalyzes the first condensation reaction which initiates fatty acid synthesis and may therefore play a role in governing the total rate of fatty acid production. Possesses both acetoacetyl-ACP synthase and acetyl transacylase activities. Its substrate specificity determines the biosynthesis of branched-chain and/or straight-chain of fatty acids.
  Evidence for the pathway: by sequence model
